Pathway figure: A possible mechanism for the regulation of adipogenic differentiation by RAR agonists and RXR agonists in hBMSCs
Paper: Retinoids Regulate Adipogenesis Involving the TGFβ/SMAD and Wnt/β-Catenin Pathways in Human Bone Marrow Mesenchymal Stem Cells. Jun Cao, et al. Int J Mol Sci. 2017 Apr;18(4):842. PMC5412426, F7
Possible Mus musculus genes, matched automatically to the figure's text: Rarb, Ebp, Ctnnb1, Fabp4

Caption: Schematic diagram of a possible mechanism for the regulation of adipogenic differentiation by RAR agonists and RXR agonists in hBMSCs. RAR agonists (ATRA, 9CRA, and TTNPB) stimulate the expression of RARβ, RARβ/RXR heterodimers upregulate the expression of C/EBPβ and promote the adipogenesis, while upregulating the expression of genes related to the TGFβ/SMAD signaling pathway and canonical Wnt pathway, including WNT2B and β-catenin, and block the function of C/EBPβ and PPARγ. RXRs are common heterodimerization partners and RXR agonists’, such as SR11237, can activate RAR/RXR, PPARγ/RXR and RXR/RXR homodimers, final effects in adipogenic differentiation may depend on the relative levels and activities of partners binding to RXRs, including the RARs and PPARγ.
